Graphic summary of physiological activities of Fndc5/Irisin that are elicited through pathways other than MAP-kinase signaling
New insights into the cellular activities of Fndc5/Irisin and its signaling pathways. Farzaneh Rabiee, et al. Cell Biosci. 2020;10:51. PMC7106581, F2

Graphic summary of physiological activities of Fndc5/Irisin that are elicited through pathways other than MAP-kinase signaling. Alternative signaling pathways that transmit the effects of Fndc5/Irisin are AMP-kinase, STAT3 and the TLR4 pathways. These pathways are involved in a set of cellular functions responsible for proliferation, anti-metastatic and anti-inflammatory activities. Irisin improves cardiac hypertrophy by inducing protective autophagy via mTOR independent activation of AMPK-ULK1 and AMPK- mTOR pathways. On the other hand, Irisin has an antidepressant-like effect in hippocampus. Of note that, Irisin lowers blood pressure via the AMPK-Akt-eNOS-NO pathway in endothelial cells. Anti-inflammatory properties of irisin are connected to TLR4/MyD88 signaling pathway activation in macrophages. For detailed information please see the text

Automatic matches of the figure's words to Homo sapiens gene names (unchecked): ULK1, MTOR, MYD88, STAT3, TRAF6, SMAD3, FABP4, BDNF, TLR4, MSTN
